Organism: Shigella flexneri

Sub-pathway: agmatine from L-arginine
Step 1 of 1: Biosynthetic arginine decarboxylase, gene speA (SF2931), UniProt Q83Q93, EC 4.1.1.19
  L-arginine + H(+) = agmatine + CO2 [RHEA:17641]
  Cofactors: Mg(2+), pyridoxal 5'-phosphate
  Location: Periplasm
  Function: Catalyzes the biosynthesis of agmatine from arginine.
  Evidence for the pathway: by sequence model

Pathway: agmatine biosynthesis (amine and polyamine biosynthesis) in Shigella flexneri.
